abnA
Bacillus subtilis 168, DBTBS 4.1

Genes
Genes Synonyms Direction Genome position Function COG ID
abnA
- 2949053..2950024 COG3507G

Operon evidence: Northern blotting (0.9 kb transcript)
Reference: Raposo MP, et al. (2004)

Promoters

Binding factor Regulation Location Absolute position Binding seq.(cis-element) Experimental evidence
AraR Negative -48:-20 2950159..2950187 CTATTTTTTTGTCTGTACAAATTACAGCA Raposo MP, et al. (2004): RG PE SDM
SigA Promoter -48:+7 2950133..2950187 CTATTTTTTTGTCTGTACAAATTACAGCATAGTGACTACAATAAAGGGGATACCG Raposo MP, et al. (2004): RG PE

Terminator

Terminator sequence Absolute position Position from stop codon Free energy [kcal/mol] Downstream of
TGAATTAAAAAGCCGGGCTCTGCCCCCGGCTTTTTTTAAAAGAAA
           >>>>>>       <<<<<<
2949026..2949044
9..27
-12.0
abnA
